Enzyme: CAMK2G
Organism: Homo sapiens
Modification: phosphorylation
Protein name: Calcium/calmodulin-dependent protein kinase type II subunit gamma

Substrates and sites (the sources may list a subunit or partner of the modifying enzyme):
- ADCY3: Ser1076 [HPRD, KEA, SIGNOR, phosphoELM; PMID 8798667, 9768837]
- ATF1: Ser63 [HPRD, KEA, PhosphoSite, SIGNOR, phosphoELM; PMID 20068231, 8663317, 11018520, 11335727, 11909979, 12414794, 8384217, 9016641]
- ATP2A2: Ser38 [KEA; PMID 7929371]
- CACNA1H: Ser1198 [PhosphoSite]
- CAMK2G: Ser280 [KEA, PhosphoSite; PMID 7654190]; Ser319 [HPRD, KEA, PhosphoSite, phosphoELM; PMID 18691976]
- CEBPB: Ser325 [KEA; PMID 1314426]
- CFL2: Ser24 [KEA; PMID 9677407]
- CHAT: Thr456 [HPRD, KEA; PMID 12486117]; Thr574 [HPRD, KEA, PhosphoSite, SIGNOR; PMID 12486117]
- CREB1: Ser133 [KEA; PMID 11018520, 11160957, 11175347, 11698596, 11909979, 11969286, 12235136, 12356771, 15733869, 7958915, 8688081, 8887554, 9528766, 9687510, 9829964]; Ser142 [KEA; PMID 7958915]
- CREM: Ser87 [HPRD, KEA, PhosphoSite; PMID 8404858]; Ser120 [HPRD; PMID 8404858]
- DAB2: Ser723 [PhosphoSite]
- DLG1: Ser232 [KEA, RLIMS-P; PMID 12933808, 17156128]
- EGFR: Ser1070 [HPRD, KEA, PhosphoSite, SIGNOR, phosphoELM; PMID 10347170, 1309762, 15302935, 16799092, 3138233, 7505275, 7805884, 92065884]; Ser1071 [HPRD, KEA, PhosphoSite, SIGNOR, phosphoELM; PMID 10347170, 1309762, 15302935, 3138233, 7505275, 7805884, 92065884]
- FLNA: Ser2515 [HPRD, KEA; PMID 11290523]; Ser2523 [HPRD, KEA, PhosphoSite, SIGNOR, phosphoELM; PMID 11290523]
- GFAP: Ser13 [KEA; PMID 12177195, 12686604, 2114109, 2155236, 7822264, 9099667]; Ser17 [KEA; PMID 12177195, 2114109, 2155236, 7822264]; Ser38 [KEA; PMID 12177195, 12686604, 2114109, 2155236, 7822264, 9099667]
- GRIA1: Ser645 [HPRD, KEA, SIGNOR; PMID 7877986]; Ser655 [HPRD]; Ser849 [HPRD, KEA, REACH, SIGNOR, Sparser; PMID 12609872, 9407043, 8663994, 11640921, 19046328, 19376069, 20646058, 21856433, 25381005, 26668821, 27019755, 29476449]; Ser859 [HPRD, PhosphoSite, phosphoELM]
- GRIA4: Ser862 [HPRD, KEA, PhosphoSite, SIGNOR, phosphoELM; PMID 10366608]
- HDAC5: Ser259 [SIGNOR, Sparser; PMID 11114197, 25362149]; Ser498 [SIGNOR, Sparser; PMID 11114197, 25362149]
- HSF1: Ser230 [KEA; PMID 11447121, 15302935]
- KCND2: Ser438 [KEA, Sparser; PMID 15071113, 24404150]; Ser459 [KEA; PMID 15071113]
- KRT18: Ser53 [KEA, dbPTM; PMID 1374067, 15368451, 7523419, 16424149, 17924679, 18669648, 19007248]
- KRT8: Ser432 [KEA; PMID 11788583, 9054461, 9524113, 97207326]
- MYLK: Ser1760 [HPRD, KEA, PhosphoSite, SIGNOR, phosphoELM; PMID 10748018, 18088087, 2160950]
- NCOR2: Ser2407 [SIGNOR; PMID 22888005]
- NR1H2: Ser426 [PhosphoSite]
- OCLN: Ser471 [PhosphoSite]
- PEA15: Ser116 [HPRD, KEA, PhosphoSite, SIGNOR, Sparser, phosphoELM; PMID 12808093, 17287340, 18212344, 18452278, 18578522, 18669648, 18767875, 19413330, 19651622, 19664995, 20068231, 20166139, 9721757, 20032303, 24657708, 27317964]
- PLCB3: Ser537 [HPRD, KEA, PhosphoSite, SIGNOR, phosphoELM; PMID 15302935, 18669648, 19651622, 20068231, 11325525, 16126727]
- PPP1R14A: Thr38 [KEA; PMID 11287002, 12030846, 12604330, 15003508, 15184667, 15665049]
- QDPR: Ser223 [KEA; PMID 8137944]
- RRAD: Ser273 [HPRD, KEA, PhosphoSite, SIGNOR; PMID 7876254, 9677319]
- RYR1: Ser2843 [HPRD, KEA, PhosphoSite, SIGNOR; PMID 14532276, 8380342]
- SCN5A: Ser516 [SIGNOR; PMID 33410863]; Ser571 [SIGNOR; PMID 33410863]; Thr594 [SIGNOR; PMID 33410863]
- SCN8A: Ser561 [SIGNOR; PMID 32611770]; Ser641 [SIGNOR; PMID 32611770]; Thr642 [SIGNOR; PMID 32611770]
- SPR: Ser213 [HPRD, KEA, PhosphoSite, SIGNOR, phosphoELM; PMID 11825621]
- STAT1: Ser727 [HPRD, KEA, PhosphoSite, SIGNOR, phosphoELM; PMID 11839738, 11972023, 12637327, 14963018, 15322115, 18452278, 18669648, 18691976, 20058876, 20068231, 7543024, 7690989, 9355737, 95354205]
- SYN1: Ser568 [HPRD, KEA, SIGNOR; PMID 3118371]; Ser605 [HPRD, KEA, PhosphoSite, SIGNOR, Sparser, phosphoELM; PMID 12237306, 15822905, 3118371, 30028969]
- TH: Ser19 [HPRD, KEA, PhosphoSite, SIGNOR, phosphoELM; PMID 11359875, 1680128, 6150037, 7901013]
- VPS72: Thr86 [KEA; PMID 7702631]; Thr137 [KEA; PMID 7702631]; Thr168 [KEA; PMID 7702631]